One subsystem of iECs_1301, a genome-scale metabolic model of Escherichia coli O157:H7 str. Sakai: 246 reactions and 24 genes (part 1 of 2).

1. Acyl-(acyl carrier protein):phosphate acyltransferase (C12:0)
   Dodecanoyl-ACP (n-C12:0ACP) + H+ + Phosphate => Acyl carrier protein + Dodecanoly-phosphate (n-C12:0)  (cytosol)
   Genes: ECs1472 and ECs1468
   MetaNetX MNXR95395

2. Acylphosphatase (C12:0)
   Dodecanoly-phosphate (n-C12:0) + H2O => Dodecanoate (n-C12:0) + 2 H+ + Phosphate  (cytosol)
   Genes: ECs1052
   MetaNetX MNXR95876

3. 2-acyl-glycerophospho-ethanolamine acyltransferase (n-C12:0)
   2-Acyl-sn-glycero-3-phosphoethanolamine (n-C12:0) + ATP + Dodecanoate (n-C12:0) => AMP + Phosphatidylethanolamine (didodecanoyl, n-C12:0) + Diphosphate  (cytosol)
   Genes: ECs3693
   MetaNetX MNXR94757

4. 2-acyl-glycerophospho-glycerol acyltransferase (n-C12:0)
   2-Acyl-sn-glycero-3-phosphoglycerol (n-C12:0) + ATP + Dodecanoate (n-C12:0) => AMP + Phosphatidylglycerol (didodecanoyl, n-C12:0) + Diphosphate  (cytosol)
   Genes: ECs3693
   MetaNetX MNXR94771

5. Lysophospholipase L2 (acyltransferase, 2-acyl-glycerophosphoethanolamine, n-C12:0)
   2-Acyl-sn-glycero-3-phosphoethanolamine (n-C12:0) + Phosphatidylglycerol (didodecanoyl, n-C12:0) => Acyl phosphatidylglycerol (n-C12:0) + Sn-Glycero-3-phosphoethanolamine  (cytosol)
   Genes: ECs4755
   MetaNetX MNXR101169

6. Glycerophosphodiester phosphodiesterase (Glycerophosphoethanolamine), EC 3.1.4.46, 3.1.4.2
   Sn-Glycero-3-phosphoethanolamine + H2O => Ethanolamine + Glycerol 3-phosphate + H+  (cytosol)
   Genes: ECs4295
   Rhea 29320, 29322; KEGG R01470; MetaNetX MNXR100411

7. Acyl-phosphate:glycerol-3-phosphate acyltransferase (C16:1)
   Glycerol 3-phosphate + Hexadecanoyl-phosphate (n-C16:1) => 1-hexadec-9-enoyl-sn-glycerol 3-phosphate + H+ + Phosphate  (cytosol)
   Genes: ECs3942
   MetaNetX MNXR95873

8. 1-hexadec-7-enoyl-sn-glycerol 3-phosphate O-acyltransferase (n-C16:1), EC 2.3.1.51
   1-hexadec-9-enoyl-sn-glycerol 3-phosphate + Cis-hexadec-9-enoyl-[acyl-carrier protein] (n-C16:1) => Acyl carrier protein + 1,2-dihexadec-9-enoyl-sn-glycerol 3-phosphate  (cytosol)
   Genes: ECs3902
   MetaNetX MNXR95564

9. CDP-diacylglycerol synthetase (n-C16:1), EC 2.7.7.41
   CTP + H+ + 1,2-dihexadec-9-enoyl-sn-glycerol 3-phosphate => CDP-1,2-dihexadec-9-enoylglycerol + Diphosphate  (cytosol)
   Genes: ECs0177
   MetaNetX MNXR97159

10. CDP-Diacylglycerol pyrophostatase (n-C16:1), EC 3.6.1.26
   CDP-1,2-dihexadec-9-enoylglycerol + H2O => CMP + 2 H+ + 1,2-dihexadec-9-enoyl-sn-glycerol 3-phosphate  (cytosol)
   Genes: ECs4843
   MetaNetX MNXR96505

11. Phosphatidate phosphatase (n-C16:1)
   H2O + 1,2-dihexadec-9-enoyl-sn-glycerol 3-phosphate => 1,2-Diacyl-sn-glycerol (dihexadec-9-enoyl, n-C16:1) + Phosphate  (cytosol)
   Genes: ECs1851
   MetaNetX MNXR102353

12. Diacylglycerol kinase (n-C16:1)
   1,2-Diacyl-sn-glycerol (dihexadec-9-enoyl, n-C16:1) + ATP => ADP + H+ + 1,2-dihexadec-9-enoyl-sn-glycerol 3-phosphate  (cytosol)
   Genes: ECs5025
   MetaNetX MNXR97097

13. Phosphatidylglycerol synthase (n-C16:1), EC 2.7.8.5
   CDP-1,2-dihexadec-9-enoylglycerol + Glycerol 3-phosphate => CMP + H+ + Phosphatidylglycerophosphate (dihexadec-9-enoyl, n-C16:1)  (cytosol)
   Genes: ECs2650
   MetaNetX MNXR102594

14. Phosphatidylglycerol phosphate phosphatase (n-C16:1), EC 3.1.3.27
   H2O + Phosphatidylglycerophosphate (dihexadec-9-enoyl, n-C16:1) => Phosphatidylglycerol (dihexadec-9-enoyl, n-C16:1) + Phosphate  (cytosol)
   Genes: ECs1851 or ECs0471
   MetaNetX MNXR102565

15. Cyclopropane fatty acid synthase (Phosphatidylglycerol, n-C16:0), EC 2.1.1.79
   2 S-Adenosyl-L-methionine + Phosphatidylglycerol (dihexadec-9-enoyl, n-C16:1) => 2 S-Adenosyl-L-homocysteine + Cyclopropane phosphatidylglycerol (dihexadec-9,10-cyclo-anoyl, n-C16:0 cyclo) + 2 H+  (cytosol)
   Genes: ECs2370
   MetaNetX MNXR96653

16. Lysophospholipase L2 (acyltransferase, 2-acyl-glycerophosphoethanolamine, n-C16:1)
   2-Acyl-sn-glycero-3-phosphoethanolamine (n-C16:1) + Phosphatidylglycerol (dihexadec-9-enoyl, n-C16:1) => Acyl phosphatidylglycerol (n-C16:1) + Sn-Glycero-3-phosphoethanolamine  (cytosol)
   Genes: ECs4755
   MetaNetX MNXR101173

17. Lysophospholipase L2 (acyltransferase, 2-acyl-glycerophosphoglycerol, n-C16:1)
   2-Acyl-sn-glycero-3-phosphoglycerol (n-C16:1) + Phosphatidylglycerol (dihexadec-9-enoyl, n-C16:1) => Acyl phosphatidylglycerol (n-C16:1) + Glycerophosphoglycerol  (cytosol)
   Genes: ECs4755
   MetaNetX MNXR101180

18. Glycerophosphodiester phosphodiesterase (Glycerophosphoglycerol), EC 3.1.4.46
   Glycerophosphoglycerol + H2O => Glycerol 3-phosphate + Glycerol + H+  (cytosol)
   Genes: ECs4295
   MetaNetX MNXR100413

19. Acyl-phosphate:glycerol-3-phosphate acyltransferase (C18:0)
   Glycerol 3-phosphate + Octadecanoyl-phosphate (n-C18:0) => 1-octadecanoyl-sn-glycerol 3-phosphate + H+ + Phosphate  (cytosol)
   Genes: ECs3942
   MetaNetX MNXR95874

20. 1-octadecanoyl-sn-glycerol 3-phosphate O-acyltransferase (n-C18:0), EC 2.3.1.51
   1-octadecanoyl-sn-glycerol 3-phosphate + Octadecanoyl-ACP (n-C18:0ACP) => Acyl carrier protein + 1,2-dioctadecanoyl-sn-glycerol 3-phosphate  (cytosol)
   Genes: ECs3902
   MetaNetX MNXR95565

21. CDP-diacylglycerol synthetase (n-C18:0), EC 2.7.7.41
   CTP + H+ + 1,2-dioctadecanoyl-sn-glycerol 3-phosphate => CDP-1,2-dioctadecanoylglycerol + Diphosphate  (cytosol)
   Genes: ECs0177
   MetaNetX MNXR97160

22. CDP-Diacylglycerol pyrophostatase (n-C18:0), EC 3.6.1.26
   CDP-1,2-dioctadecanoylglycerol + H2O => CMP + 2 H+ + 1,2-dioctadecanoyl-sn-glycerol 3-phosphate  (cytosol)
   Genes: ECs4843
   MetaNetX MNXR96506

23. Phosphatidate phosphatase (n-C18:0)
   H2O + 1,2-dioctadecanoyl-sn-glycerol 3-phosphate => 1,2-Diacyl-sn-glycerol (dioctadecanoyl, n-C18:0) + Phosphate  (cytosol)
   Genes: ECs1851
   MetaNetX MNXR102354

24. Diacylglycerol kinase (n-C18:0)
   1,2-Diacyl-sn-glycerol (dioctadecanoyl, n-C18:0) + ATP => ADP + H+ + 1,2-dioctadecanoyl-sn-glycerol 3-phosphate  (cytosol)
   Genes: ECs5025
   MetaNetX MNXR97098

25. Phosphatidylglycerol synthase (n-C18:0), EC 2.7.8.5
   CDP-1,2-dioctadecanoylglycerol + Glycerol 3-phosphate => CMP + H+ + Phosphatidylglycerophosphate (dioctadecanoyl, n-C18:0)  (cytosol)
   Genes: ECs2650
   MetaNetX MNXR102595

26. Phosphatidylglycerol phosphate phosphatase (n-C18:0), EC 3.1.3.27
   H2O + Phosphatidylglycerophosphate (dioctadecanoyl, n-C18:0) => Phosphatidylglycerol (dioctadecanoyl, n-C18:0) + Phosphate  (cytosol)
   Genes: ECs0471 or ECs1851
   MetaNetX MNXR102566

27. Lysophospholipase L2 (acyltransferase, 2-acyl-glycerophosphoethanolamine, n-C18:0)
   2-Acyl-sn-glycero-3-phosphoethanolamine (n-C18:0) + Phosphatidylglycerol (dioctadecanoyl, n-C18:0) => Acyl phosphatidylglycerol (n-C18:0) + Sn-Glycero-3-phosphoethanolamine  (cytosol)
   Genes: ECs4755
   MetaNetX MNXR101174

28. Lysophospholipase L2 (acyltransferase, 2-acyl-glycerophosphoglycerol, n-C18:0)
   2-Acyl-sn-glycero-3-phosphoglycerol (n-C18:0) + Phosphatidylglycerol (dioctadecanoyl, n-C18:0) => Acyl phosphatidylglycerol (n-C18:0) + Glycerophosphoglycerol  (cytosol)
   Genes: ECs4755
   MetaNetX MNXR101181

29. Phosphatidylserine syntase (n-C18:0), EC 2.7.8.8
   CDP-1,2-dioctadecanoylglycerol + L-Serine => CMP + H+ + Phosphatidylserine (dioctadecanoyl, n-C18:0)  (cytosol)
   Genes: ECs3452
   MetaNetX MNXR103271

30. Phosphatidylserine decarboxylase (n-C18:0), EC 4.1.1.65
   H+ + Phosphatidylserine (dioctadecanoyl, n-C18:0) => CO2 + Phosphatidylethanolamine (dioctadecanoyl, n-C18:0)  (cytosol)
   Genes: ECs5139
   MetaNetX MNXR103234

31. Acyl-phosphate:glycerol-3-phosphate acyltransferase (C18:1)
   Glycerol 3-phosphate + Octadecanoyl-phosphate (n-C18:1) => 1-octadec-11-enoyl-sn-glycerol 3-phosphate + H+ + Phosphate  (cytosol)
   Genes: ECs3942
   MetaNetX MNXR95875

32. 1-octadec-7-enoyl-sn-glycerol 3-phosphate O-acyltransferase (n-C18:1), EC 2.3.1.51
   1-octadec-11-enoyl-sn-glycerol 3-phosphate + Cis-octadec-11-enoyl-[acyl-carrier protein] (n-C18:1) => Acyl carrier protein + 1,2-dioctadec-11-enoyl-sn-glycerol 3-phosphate  (cytosol)
   Genes: ECs3902
   MetaNetX MNXR95567

33. CDP-diacylglycerol synthetase (n-C18:1), EC 2.7.7.41
   CTP + H+ + 1,2-dioctadec-11-enoyl-sn-glycerol 3-phosphate => CDP-1,2-dioctadec-11-enoylglycerol + Diphosphate  (cytosol)
   Genes: ECs0177
   MetaNetX MNXR97161

34. CDP-Diacylglycerol pyrophostatase (n-C18:1), EC 3.6.1.26
   CDP-1,2-dioctadec-11-enoylglycerol + H2O => CMP + 2 H+ + 1,2-dioctadec-11-enoyl-sn-glycerol 3-phosphate  (cytosol)
   Genes: ECs4843
   MetaNetX MNXR96507

35. Phosphatidate phosphatase (n-C18:1)
   H2O + 1,2-dioctadec-11-enoyl-sn-glycerol 3-phosphate => 1,2-Diacyl-sn-glycerol (dioctadec-11-enoyl, n-C18:1) + Phosphate  (cytosol)
   Genes: ECs1851
   MetaNetX MNXR102356

36. Diacylglycerol kinase (n-C18:1)
   1,2-Diacyl-sn-glycerol (dioctadec-11-enoyl, n-C18:1) + ATP => ADP + H+ + 1,2-dioctadec-11-enoyl-sn-glycerol 3-phosphate  (cytosol)
   Genes: ECs5025
   MetaNetX MNXR97100

37. Phosphatidylglycerol synthase (n-C18:1), EC 2.7.8.5
   CDP-1,2-dioctadec-11-enoylglycerol + Glycerol 3-phosphate => CMP + H+ + Phosphatidylglycerophosphate (dioctadec-11-enoyl, n-C18:1)  (cytosol)
   Genes: ECs2650
   MetaNetX MNXR102596

38. Phosphatidylglycerol phosphate phosphatase (n-C18:1), EC 3.1.3.27
   H2O + Phosphatidylglycerophosphate (dioctadec-11-enoyl, n-C18:1) => Phosphatidylglycerol (dioctadec-11-enoyl, n-C18:1) + Phosphate  (cytosol)
   Genes: ECs1851 or ECs0471
   MetaNetX MNXR102567

39. Cyclopropane fatty acid synthase (Phosphatidylglycerol, n-C18:0), EC 2.1.1.79
   2 S-Adenosyl-L-methionine + Phosphatidylglycerol (dioctadec-11-enoyl, n-C18:1) => 2 S-Adenosyl-L-homocysteine + Cyclopropane phosphatidylglycerol (dioctadec-11,12-cyclo-anoyl, n-C18:0 cyclo) + 2 H+  (cytosol)
   Genes: ECs2370
   MetaNetX MNXR96655

40. Lysophospholipase L2 (acyltransferase, 2-acyl-glycerophosphoethanolamine, n-C18:1)
   2-Acyl-sn-glycero-3-phosphoethanolamine (n-C18:1) + Phosphatidylglycerol (dioctadec-11-enoyl, n-C18:1) => Acyl phosphatidylglycerol (n-C18:1) + Sn-Glycero-3-phosphoethanolamine  (cytosol)
   Genes: ECs4755
   MetaNetX MNXR101175

41. Lysophospholipase L2 (acyltransferase, 2-acyl-glycerophosphoglycerol, n-C18:1)
   2-Acyl-sn-glycero-3-phosphoglycerol (n-C18:1) + Phosphatidylglycerol (dioctadec-11-enoyl, n-C18:1) => Acyl phosphatidylglycerol (n-C18:1) + Glycerophosphoglycerol  (cytosol)
   Genes: ECs4755
   MetaNetX MNXR101182

42. Phosphatidylserine syntase (n-C18:1), EC 2.7.8.8
   CDP-1,2-dioctadec-11-enoylglycerol + L-Serine => CMP + H+ + Phosphatidylserine (dioctadec-11-enoyl, n-C18:1)  (cytosol)
   Genes: ECs3452
   MetaNetX MNXR103272

43. Phosphatidylserine decarboxylase (n-C18:1), EC 4.1.1.65
   H+ + Phosphatidylserine (dioctadec-11-enoyl, n-C18:1) => CO2 + Phosphatidylethanolamine (dioctadec-11-enoyl, n-C18:1)  (cytosol)
   Genes: ECs5139
   MetaNetX MNXR103235

44. Cyclopropane fatty acid synthase (Phosphatidylethanolamine, n-C18:0), EC 2.1.1.79
   2 S-Adenosyl-L-methionine + Phosphatidylethanolamine (dioctadec-11-enoyl, n-C18:1) => 2 S-Adenosyl-L-homocysteine + Cyclopropane phosphatidylethanolamine (dioctadec-11,12-cyclo-anoyl, n-C18:0 cyclo) + 2 H+  (cytosol)
   Genes: ECs2370
   MetaNetX MNXR96654

45. Acyl-phosphate:glycerol-3-phosphate acyltransferase (C12:0)
   Dodecanoly-phosphate (n-C12:0) + Glycerol 3-phosphate => 1-dodecanoyl-sn-glycerol 3-phosphate + H+ + Phosphate  (cytosol)
   Genes: ECs3942
   MetaNetX MNXR95869

46. 1-tetradecanoyl-sn-glycerol 3-phosphate O-acyltransferase (n-C12:0), EC 2.3.1.51
   1-dodecanoyl-sn-glycerol 3-phosphate + Dodecanoyl-ACP (n-C12:0ACP) => Acyl carrier protein + 1,2-didodecanoyl-sn-glycerol 3-phosphate  (cytosol)
   Genes: ECs3902
   MetaNetX MNXR95558

47. CDP-diacylglycerol synthetase (n-C12:0), EC 2.7.7.41
   CTP + H+ + 1,2-didodecanoyl-sn-glycerol 3-phosphate => CDP-1,2-didodecanoylglycerol + Diphosphate  (cytosol)
   Genes: ECs0177
   MetaNetX MNXR97154

48. CDP-Diacylglycerol pyrophostatase (n-C12:0), EC 3.6.1.26
   CDP-1,2-didodecanoylglycerol + H2O => CMP + 2 H+ + 1,2-didodecanoyl-sn-glycerol 3-phosphate  (cytosol)
   Genes: ECs4843
   MetaNetX MNXR96500

49. Phosphatidate phosphatase (n-C12:0)
   H2O + 1,2-didodecanoyl-sn-glycerol 3-phosphate => 1,2-Diacyl-sn-glycerol (didodecanoyl, n-C12:0) + Phosphate  (cytosol)
   Genes: ECs1851
   MetaNetX MNXR102347

50. Diacylglycerol kinase (n-C12:0)
   1,2-Diacyl-sn-glycerol (didodecanoyl, n-C12:0) + ATP => ADP + H+ + 1,2-didodecanoyl-sn-glycerol 3-phosphate  (cytosol)
   Genes: ECs5025
   MetaNetX MNXR97091

51. Phosphatidylglycerol synthase (n-C12:0), EC 2.7.8.5
   CDP-1,2-didodecanoylglycerol + Glycerol 3-phosphate => CMP + H+ + Phosphatidylglycerophosphate (didodecanoyl, n-C12:0)  (cytosol)
   Genes: ECs2650
   MetaNetX MNXR102589

52. Phosphatidylglycerol phosphate phosphatase (n-C14:0), EC 3.1.3.27
   H2O + Phosphatidylglycerophosphate (didodecanoyl, n-C12:0) => Phosphatidylglycerol (didodecanoyl, n-C12:0) + Phosphate  (cytosol)
   Genes: ECs1851 or ECs0471
   MetaNetX MNXR102560

53. Lysophospholipase L2 (acyltransferase, 2-acyl-glycerophosphoglycerol, n-C12:0)
   2-Acyl-sn-glycero-3-phosphoglycerol (n-C12:0) + Phosphatidylglycerol (didodecanoyl, n-C12:0) => Acyl phosphatidylglycerol (n-C12:0) + Glycerophosphoglycerol  (cytosol)
   Genes: ECs4755
   MetaNetX MNXR101176

54. Phosphatidylserine syntase (n-C12:0), EC 2.7.8.8
   CDP-1,2-didodecanoylglycerol + L-Serine => CMP + H+ + Phosphatidylserine (didodecanoyl, n-C12:0)  (cytosol)
   Genes: ECs3452
   MetaNetX MNXR103266

55. Phosphatidylserine decarboxylase (n-C12:0), EC 4.1.1.65
   H+ + Phosphatidylserine (didodecanoyl, n-C12:0) => CO2 + Phosphatidylethanolamine (didodecanoyl, n-C12:0)  (cytosol)
   Genes: ECs5139
   MetaNetX MNXR103229

56. Acyl-phosphate:glycerol-3-phosphate acyltransferase (C14:0)
   Glycerol 3-phosphate + Tetradecanoyl-phosphate (n-C14:0) => 1-tetradecanoyl-sn-glycerol 3-phosphate + H+ + Phosphate  (cytosol)
   Genes: ECs3942
   MetaNetX MNXR95870

57. 1-tetradecanoyl-sn-glycerol 3-phosphate O-acyltransferase (n-C14:0), EC 2.3.1.51
   1-tetradecanoyl-sn-glycerol 3-phosphate + Myristoyl-ACP (n-C14:0ACP) => Acyl carrier protein + 1,2-ditetradecanoyl-sn-glycerol 3-phosphate  (cytosol)
   Genes: ECs3902
   MetaNetX MNXR95559

58. CDP-diacylglycerol synthetase (n-C14:0), EC 2.7.7.41
   CTP + H+ + 1,2-ditetradecanoyl-sn-glycerol 3-phosphate => CDP-1,2-ditetradecanoylglycerol + Diphosphate  (cytosol)
   Genes: ECs0177
   MetaNetX MNXR97155

59. CDP-Diacylglycerol pyrophostatase (n-C14:0), EC 3.6.1.26
   CDP-1,2-ditetradecanoylglycerol + H2O => CMP + 2 H+ + 1,2-ditetradecanoyl-sn-glycerol 3-phosphate  (cytosol)
   Genes: ECs4843
   MetaNetX MNXR96501

60. Phosphatidate phosphatase (n-C14:0)
   H2O + 1,2-ditetradecanoyl-sn-glycerol 3-phosphate => 1,2-Diacyl-sn-glycerol (ditetradecanoyl, n-C14:0) + Phosphate  (cytosol)
   Genes: ECs1851
   MetaNetX MNXR102348

61. Diacylglycerol kinase (n-C14:0)
   1,2-Diacyl-sn-glycerol (ditetradecanoyl, n-C14:0) + ATP => ADP + H+ + 1,2-ditetradecanoyl-sn-glycerol 3-phosphate  (cytosol)
   Genes: ECs5025
   MetaNetX MNXR97092

62. Phosphatidylglycerol synthase (n-C14:0)
   CDP-1,2-ditetradecanoylglycerol + Glycerol 3-phosphate => CMP + H+ + Phosphatidylglycerophosphate (ditetradecanoyl, n-C14:0)  (cytosol)
   Genes: ECs2650
   MetaNetX MNXR102590

63. Phosphatidylglycerol phosphate phosphatase (n-C14:0)
   H2O + Phosphatidylglycerophosphate (ditetradecanoyl, n-C14:0) => Phosphatidylglycerol (ditetradecanoyl, n-C14:0) + Phosphate  (cytosol)
   Genes: ECs1851 or ECs0471
   MetaNetX MNXR102561

64. Lysophospholipase L2 (acyltransferase, 2-acyl-glycerophosphoethanolamine, n-C14:0)
   2-Acyl-sn-glycero-3-phosphoethanolamine (n-C14:0) + Phosphatidylglycerol (ditetradecanoyl, n-C14:0) => Acyl phosphatidylglycerol (n-C14:0) + Sn-Glycero-3-phosphoethanolamine  (cytosol)
   Genes: ECs4755
   MetaNetX MNXR101170

65. Lysophospholipase L2 (acyltransferase, 2-acyl-glycerophosphoglycerol, n-C14:0)
   2-Acyl-sn-glycero-3-phosphoglycerol (n-C14:0) + Phosphatidylglycerol (ditetradecanoyl, n-C14:0) => Acyl phosphatidylglycerol (n-C14:0) + Glycerophosphoglycerol  (cytosol)
   Genes: ECs4755
   MetaNetX MNXR101177

66. Phosphatidylserine syntase (n-C14:0)
   CDP-1,2-ditetradecanoylglycerol + L-Serine => CMP + H+ + Phosphatidylserine (ditetradecanoyl, n-C14:0)  (cytosol)
   Genes: ECs3452
   MetaNetX MNXR103267

67. Phosphatidylserine decarboxylase (n-C14:0)
   H+ + Phosphatidylserine (ditetradecanoyl, n-C14:0) => CO2 + Phosphatidylethanolamine (ditetradecanoyl, n-C14:0)  (cytosol)
   Genes: ECs5139
   MetaNetX MNXR103230

68. Acyl-phosphate:glycerol-3-phosphate acyltransferase (C14:1)
   Glycerol 3-phosphate + Tetradecanoyl-phosphate (n-C14:1) => 1-tetradec-7-enoyl-sn-glycerol 3-phosphate + H+ + Phosphate  (cytosol)
   Genes: ECs3942
   MetaNetX MNXR95871

69. 1-tetradec-7-enoyl-sn-glycerol 3-phosphate O-acyltransferase (n-C14:1), EC 2.3.1.51
   1-tetradec-7-enoyl-sn-glycerol 3-phosphate + Cis-tetradec-7-enoyl-[acyl-carrier protein] (n-C14:1) => Acyl carrier protein + 1,2-ditetradec-7-enoyl-sn-glycerol 3-phosphate  (cytosol)
   Genes: ECs3902
   MetaNetX MNXR95560

70. CDP-diacylglycerol synthetase (n-C14:1), EC 2.7.7.41
   CTP + H+ + 1,2-ditetradec-7-enoyl-sn-glycerol 3-phosphate => CDP-1,2-ditetradec-7-enoylglycerol + Diphosphate  (cytosol)
   Genes: ECs0177
   MetaNetX MNXR97156

71. CDP-Diacylglycerol pyrophostatase (n-C14:1), EC 3.6.1.26
   CDP-1,2-ditetradec-7-enoylglycerol + H2O => CMP + 2 H+ + 1,2-ditetradec-7-enoyl-sn-glycerol 3-phosphate  (cytosol)
   Genes: ECs4843
   MetaNetX MNXR96502

72. Phosphatidate phosphatase (n-C14:1)
   H2O + 1,2-ditetradec-7-enoyl-sn-glycerol 3-phosphate => 1,2-Diacyl-sn-glycerol (ditetradec-7-enoyl, n-C14:1) + Phosphate  (cytosol)
   Genes: ECs1851
   MetaNetX MNXR102349

73. Diacylglycerol kinase (n-C14:1)
   1,2-Diacyl-sn-glycerol (ditetradec-7-enoyl, n-C14:1) + ATP => ADP + H+ + 1,2-ditetradec-7-enoyl-sn-glycerol 3-phosphate  (cytosol)
   Genes: ECs5025
   MetaNetX MNXR97093

74. Phosphatidylglycerol synthase (n-C14:1)
   CDP-1,2-ditetradec-7-enoylglycerol + Glycerol 3-phosphate => CMP + H+ + Phosphatidylglycerophosphate (ditetradec-7-enoyl, n-C14:1)  (cytosol)
   Genes: ECs2650
   MetaNetX MNXR102591

75. Phosphatidylglycerol phosphate phosphatase (n-C14:1)
   H2O + Phosphatidylglycerophosphate (ditetradec-7-enoyl, n-C14:1) => Phosphatidylglycerol (ditetradec-7-enoyl, n-C14:1) + Phosphate  (cytosol)
   Genes: ECs1851 or ECs0471
   MetaNetX MNXR102562

76. Lysophospholipase L2 (acyltransferase, 2-acyl-glycerophosphoethanolamine, n-C14:1)
   2-Acyl-sn-glycero-3-phosphoethanolamine (n-C14:1) + Phosphatidylglycerol (ditetradec-7-enoyl, n-C14:1) => Acyl phosphatidylglycerol (n-C14:1) + Sn-Glycero-3-phosphoethanolamine  (cytosol)
   Genes: ECs4755
   MetaNetX MNXR101171

77. Lysophospholipase L2 (acyltransferase, 2-acyl-glycerophosphoglycerol, n-C14:1)
   2-Acyl-sn-glycero-3-phosphoglycerol (n-C14:1) + Phosphatidylglycerol (ditetradec-7-enoyl, n-C14:1) => Acyl phosphatidylglycerol (n-C14:1) + Glycerophosphoglycerol  (cytosol)
   Genes: ECs4755
   MetaNetX MNXR101178

78. Phosphatidylserine syntase (n-C14:1)
   CDP-1,2-ditetradec-7-enoylglycerol + L-Serine => CMP + H+ + Phosphatidylserine (ditetradec-7-enoyl, n-C14:1)  (cytosol)
   Genes: ECs3452
   MetaNetX MNXR103268

79. Phosphatidylserine decarboxylase (n-C14:1)
   H+ + Phosphatidylserine (ditetradec-7-enoyl, n-C14:1) => CO2 + Phosphatidylethanolamine (ditetradec-7-enoyl, n-C14:1)  (cytosol)
   Genes: ECs5139
   MetaNetX MNXR103231

80. Acyl-phosphate:glycerol-3-phosphate acyltransferase (C16:0)
   Glycerol 3-phosphate + Hexadecanoyl-phosphate (n-C16:0) => 1-hexadecanoyl-sn-glycerol 3-phosphate + H+ + Phosphate  (cytosol)
   Genes: ECs3942
   MetaNetX MNXR95872

81. 1-hexadecanoyl-sn-glycerol 3-phosphate O-acyltransferase (n-C16:0), EC 2.3.1.51
   1-hexadecanoyl-sn-glycerol 3-phosphate + Palmitoyl-ACP (n-C16:0ACP) => Acyl carrier protein + 1,2-dihexadecanoyl-sn-glycerol 3-phosphate  (cytosol)
   Genes: ECs3902
   MetaNetX MNXR95561

82. CDP-diacylglycerol synthetase (n-C16:0), EC 2.7.7.41
   CTP + H+ + 1,2-dihexadecanoyl-sn-glycerol 3-phosphate => CDP-1,2-dihexadecanoylglycerol + Diphosphate  (cytosol)
   Genes: ECs0177
   MetaNetX MNXR97157

83. CDP-Diacylglycerol pyrophostatase (n-C16:0), EC 3.6.1.26
   CDP-1,2-dihexadecanoylglycerol + H2O => CMP + 2 H+ + 1,2-dihexadecanoyl-sn-glycerol 3-phosphate  (cytosol)
   Genes: ECs4843
   MetaNetX MNXR96503

84. Phosphatidate phosphatase (n-C16:0), EC 3.1.3.4
   H2O + 1,2-dihexadecanoyl-sn-glycerol 3-phosphate => 1,2-Diacyl-sn-glycerol (dihexadecanoyl, n-C16:0) + Phosphate  (cytosol)
   Genes: ECs1851
   MetaNetX MNXR102350

85. Diacylglycerol kinase (n-C16:0), EC 2.7.1.107
   1,2-Diacyl-sn-glycerol (dihexadecanoyl, n-C16:0) + ATP => ADP + H+ + 1,2-dihexadecanoyl-sn-glycerol 3-phosphate  (cytosol)
   Genes: ECs5025
   MetaNetX MNXR97094

86. Phosphatidylglycerol synthase (n-C16:0), EC 2.7.8.5
   CDP-1,2-dihexadecanoylglycerol + Glycerol 3-phosphate => CMP + H+ + Phosphatidylglycerophosphate (dihexadecanoyl, n-C16:0)  (cytosol)
   Genes: ECs2650
   MetaNetX MNXR102592

87. Phosphatidylglycerol phosphate phosphatase (n-C16:0), EC 3.1.3.27
   H2O + Phosphatidylglycerophosphate (dihexadecanoyl, n-C16:0) => Phosphatidylglycerol (dihexadecanoyl, n-C16:0) + Phosphate  (cytosol)
   Genes: ECs0471 or ECs1851
   MetaNetX MNXR102563

88. Lysophospholipase L2 (acyltransferase, 2-acyl-glycerophosphoethanolamine, n-C16:0)
   2-Acyl-sn-glycero-3-phosphoethanolamine (n-C16:0) + Phosphatidylglycerol (dihexadecanoyl, n-C16:0) => Acyl phosphatidylglycerol (n-C16:0) + Sn-Glycero-3-phosphoethanolamine  (cytosol)
   Genes: ECs4755
   MetaNetX MNXR101172

89. Lysophospholipase L2 (acyltransferase, 2-acyl-glycerophosphoglycerol, n-C16:0)
   2-Acyl-sn-glycero-3-phosphoglycerol (n-C16:0) + Phosphatidylglycerol (dihexadecanoyl, n-C16:0) => Acyl phosphatidylglycerol (n-C16:0) + Glycerophosphoglycerol  (cytosol)
   Genes: ECs4755
   MetaNetX MNXR101179

90. Phosphatidylserine syntase (n-C16:0), EC 2.7.8.8
   CDP-1,2-dihexadecanoylglycerol + L-Serine => CMP + H+ + Phosphatidylserine (dihexadecanoyl, n-C16:0)  (cytosol)
   Genes: ECs3452
   MetaNetX MNXR103269

91. Phosphatidylserine decarboxylase (n-C16:0), EC 4.1.1.65
   H+ + Phosphatidylserine (dihexadecanoyl, n-C16:0) => CO2 + Phosphatidylethanolamine (dihexadecanoyl, n-C16:0)  (cytosol)
   Genes: ECs5139
   MetaNetX MNXR103232

92. Glycerol-3-phosphate acyltransferase (C12:0), EC 2.3.1.15
   Dodecanoyl-ACP (n-C12:0ACP) + Glycerol 3-phosphate => 1-dodecanoyl-sn-glycerol 3-phosphate + Acyl carrier protein  (cytosol)
   Genes: ECs1472 and ECs5024
   MetaNetX MNXR99854

93. Glycerol-3-phosphate acyltransferase (C14:0), EC 2.3.1.15
   Glycerol 3-phosphate + Myristoyl-ACP (n-C14:0ACP) => 1-tetradecanoyl-sn-glycerol 3-phosphate + Acyl carrier protein  (cytosol)
   Genes: ECs1472 and ECs5024
   MetaNetX MNXR99855

94. Glycerol-3-phosphate acyltransferase (C14:1), EC 2.3.1.15
   Glycerol 3-phosphate + Cis-tetradec-7-enoyl-[acyl-carrier protein] (n-C14:1) => 1-tetradec-7-enoyl-sn-glycerol 3-phosphate + Acyl carrier protein  (cytosol)
   Genes: ECs1472 and ECs5024
   MetaNetX MNXR99856

95. Glycerol-3-phosphate acyltransferase (C16:0), EC 2.3.1.15
   Glycerol 3-phosphate + Palmitoyl-ACP (n-C16:0ACP) => 1-hexadecanoyl-sn-glycerol 3-phosphate + Acyl carrier protein  (cytosol)
   Genes: ECs1472 and ECs5024
   MetaNetX MNXR99857

96. Glycerol-3-phosphate acyltransferase (C16:1), EC 2.3.1.15
   Glycerol 3-phosphate + Cis-hexadec-9-enoyl-[acyl-carrier protein] (n-C16:1) => 1-hexadec-9-enoyl-sn-glycerol 3-phosphate + Acyl carrier protein  (cytosol)
   Genes: ECs1472 and ECs5024
   MetaNetX MNXR99859

97. Glycerol-3-phosphate acyltransferase (C18:0), EC 2.3.1.15
   Glycerol 3-phosphate + Octadecanoyl-ACP (n-C18:0ACP) => 1-octadecanoyl-sn-glycerol 3-phosphate + Acyl carrier protein  (cytosol)
   Genes: ECs1472 and ECs5024
   MetaNetX MNXR99860

98. Glycerol-3-phosphate acyltransferase (C18:1), EC 2.3.1.15
   Glycerol 3-phosphate + Cis-octadec-11-enoyl-[acyl-carrier protein] (n-C18:1) => 1-octadec-11-enoyl-sn-glycerol 3-phosphate + Acyl carrier protein  (cytosol)
   Genes: ECs1472 and ECs5024
   MetaNetX MNXR99862

99. Phosphatidylserine syntase (n-C16:1), EC 2.7.8.8
   CDP-1,2-dihexadec-9-enoylglycerol + L-Serine => CMP + H+ + Phosphatidylserine (dihexadec-9-enoyl, n-C16:1)  (cytosol)
   Genes: ECs3452
   MetaNetX MNXR103270

100. Phosphatidylserine decarboxylase (n-C16:1), EC 4.1.1.65
   H+ + Phosphatidylserine (dihexadec-9-enoyl, n-C16:1) => CO2 + Phosphatidylethanolamine (dihexadec-9enoyl, n-C16:1)  (cytosol)
   Genes: ECs5139
   MetaNetX MNXR103233

101. Cyclopropane fatty acid synthase (Phosphatidylethanolamine, n-C16:0), EC 2.1.1.79
   2 S-Adenosyl-L-methionine + Phosphatidylethanolamine (dihexadec-9enoyl, n-C16:1) => 2 S-Adenosyl-L-homocysteine + Cyclopropane phosphatidylethanolamine (dihexadec-9,10-cyclo-anoyl, n-C16:0 cyclo) + 2 H+  (cytosol)
   Genes: ECs2370
   MetaNetX MNXR96652

102. Acyl-(acyl carrier protein):phosphate acyltransferase (C14:0)
   H+ + Myristoyl-ACP (n-C14:0ACP) + Phosphate => Acyl carrier protein + Tetradecanoyl-phosphate (n-C14:0)  (cytosol)
   Genes: ECs1472 and ECs1468
   MetaNetX MNXR95396

103. Acylphosphatase (C14:0)
   H2O + Tetradecanoyl-phosphate (n-C14:0) => 2 H+ + Phosphate + Tetradecanoate (n-C14:0)  (cytosol)
   Genes: ECs1052
   MetaNetX MNXR95877

104. 2-acyl-glycerophospho-ethanolamine acyltransferase (n-C14:0)
   2-Acyl-sn-glycero-3-phosphoethanolamine (n-C14:0) + ATP + Tetradecanoate (n-C14:0) => AMP + Phosphatidylethanolamine (ditetradecanoyl, n-C14:0) + Diphosphate  (cytosol)
   Genes: ECs3693
   MetaNetX MNXR94758

105. 2-acyl-glycerophospho-glycerol acyltransferase (n-C14:0)
   2-Acyl-sn-glycero-3-phosphoglycerol (n-C14:0) + ATP + Tetradecanoate (n-C14:0) => AMP + Phosphatidylglycerol (ditetradecanoyl, n-C14:0) + Diphosphate  (cytosol)
   Genes: ECs3693
   MetaNetX MNXR94772

106. Acyl-(acyl carrier protein):phosphate acyltransferase (C14:1)
   H+ + Phosphate + Cis-tetradec-7-enoyl-[acyl-carrier protein] (n-C14:1) => Acyl carrier protein + Tetradecanoyl-phosphate (n-C14:1)  (cytosol)
   Genes: ECs1472 and ECs1468
   MetaNetX MNXR95397

107. Acylphosphatase (C14:1)
   H2O + Tetradecanoyl-phosphate (n-C14:1) => 2 H+ + Phosphate + Tetradecenoate (n-C14:1)  (cytosol)
   Genes: ECs1052
   MetaNetX MNXR95878

108. 2-acyl-glycerophospho-ethanolamine acyltransferase (n-C14:1)
   2-Acyl-sn-glycero-3-phosphoethanolamine (n-C14:1) + ATP + Tetradecenoate (n-C14:1) => AMP + Phosphatidylethanolamine (ditetradec-7-enoyl, n-C14:1) + Diphosphate  (cytosol)
   Genes: ECs3693
   MetaNetX MNXR94759

109. 2-acyl-glycerophospho-glycerol acyltransferase (n-C14:1)
   2-Acyl-sn-glycero-3-phosphoglycerol (n-C14:1) + ATP + Tetradecenoate (n-C14:1) => AMP + Phosphatidylglycerol (ditetradec-7-enoyl, n-C14:1) + Diphosphate  (cytosol)
   Genes: ECs3693
   MetaNetX MNXR94773

110. Acyl-(acyl carrier protein):phosphate acyltransferase (C16:0)
   H+ + Palmitoyl-ACP (n-C16:0ACP) + Phosphate => Acyl carrier protein + Hexadecanoyl-phosphate (n-C16:0)  (cytosol)
   Genes: ECs1472 and ECs1468
   MetaNetX MNXR95398

111. Acylphosphatase (C16:0)
   H2O + Hexadecanoyl-phosphate (n-C16:0) => 2 H+ + Hexadecanoate (n-C16:0) + Phosphate  (cytosol)
   Genes: ECs1052
   MetaNetX MNXR95879

112. 2-acyl-glycerophospho-ethanolamine acyltransferase (n-C16:0), EC 2.3.1.40
   2-Acyl-sn-glycero-3-phosphoethanolamine (n-C16:0) + ATP + Hexadecanoate (n-C16:0) => AMP + Phosphatidylethanolamine (dihexadecanoyl, n-C16:0) + Diphosphate  (cytosol)
   Genes: ECs3693
   MetaNetX MNXR94760

113. 2-acyl-glycerophospho-glycerol acyltransferase (n-C16:0)
   2-Acyl-sn-glycero-3-phosphoglycerol (n-C16:0) + ATP + Hexadecanoate (n-C16:0) => AMP + Phosphatidylglycerol (dihexadecanoyl, n-C16:0) + Diphosphate  (cytosol)
   Genes: ECs3693
   MetaNetX MNXR94774

114. Acyl-(acyl carrier protein):phosphate acyltransferase (C16:1)
   H+ + Cis-hexadec-9-enoyl-[acyl-carrier protein] (n-C16:1) + Phosphate => Acyl carrier protein + Hexadecanoyl-phosphate (n-C16:1)  (cytosol)
   Genes: ECs1472 and ECs1468
   MetaNetX MNXR95399

115. Acylphosphatase (C16:1)
   H2O + Hexadecanoyl-phosphate (n-C16:1) => 2 H+ + Hexadecenoate (n-C16:1) + Phosphate  (cytosol)
   Genes: ECs1052
   MetaNetX MNXR95880

116. 2-acyl-glycerophospho-ethanolamine acyltransferase (n-C16:1)
   2-Acyl-sn-glycero-3-phosphoethanolamine (n-C16:1) + ATP + Hexadecenoate (n-C16:1) => AMP + Phosphatidylethanolamine (dihexadec-9enoyl, n-C16:1) + Diphosphate  (cytosol)
   Genes: ECs3693
   MetaNetX MNXR94761

117. 2-acyl-glycerophospho-glycerol acyltransferase (n-C16:1)
   2-Acyl-sn-glycero-3-phosphoglycerol (n-C16:1) + ATP + Hexadecenoate (n-C16:1) => AMP + Phosphatidylglycerol (dihexadec-9-enoyl, n-C16:1) + Diphosphate  (cytosol)
   Genes: ECs3693
   MetaNetX MNXR94775

118. Acyl-(acyl carrier protein):phosphate acyltransferase (C18:0)
   H+ + Octadecanoyl-ACP (n-C18:0ACP) + Phosphate => Acyl carrier protein + Octadecanoyl-phosphate (n-C18:0)  (cytosol)
   Genes: ECs1472 and ECs1468
   MetaNetX MNXR95400

119. Acylphosphatase (C18:0)
   H2O + Octadecanoyl-phosphate (n-C18:0) => 2 H+ + Octadecanoate (n-C18:0) + Phosphate  (cytosol)
   Genes: ECs1052
   MetaNetX MNXR95881

120. 2-acyl-glycerophospho-ethanolamine acyltransferase (n-C18:0), EC 2.3.1.40
   2-Acyl-sn-glycero-3-phosphoethanolamine (n-C18:0) + ATP + Octadecanoate (n-C18:0) => AMP + Phosphatidylethanolamine (dioctadecanoyl, n-C18:0) + Diphosphate  (cytosol)
   Genes: ECs3693
   MetaNetX MNXR94762

121. 2-acyl-glycerophospho-glycerol acyltransferase (n-C18:0)
   2-Acyl-sn-glycero-3-phosphoglycerol (n-C18:0) + ATP + Octadecanoate (n-C18:0) => AMP + Phosphatidylglycerol (dioctadecanoyl, n-C18:0) + Diphosphate  (cytosol)
   Genes: ECs3693
   MetaNetX MNXR94776

122. Acyl-(acyl carrier protein):phosphate acyltransferase (C18:1)
   H+ + Cis-octadec-11-enoyl-[acyl-carrier protein] (n-C18:1) + Phosphate => Acyl carrier protein + Octadecanoyl-phosphate (n-C18:1)  (cytosol)
   Genes: ECs1472 and ECs1468
   MetaNetX MNXR95401

123. Acylphosphatase (C18:1)
   H2O + Octadecanoyl-phosphate (n-C18:1) => 2 H+ + Octadecenoate (n-C18:1) + Phosphate  (cytosol)
   Genes: ECs1052
   MetaNetX MNXR95882

124. 2-acyl-glycerophospho-ethanolamine acyltransferase (n-C18:1)
   2-Acyl-sn-glycero-3-phosphoethanolamine (n-C18:1) + ATP + Octadecenoate (n-C18:1) => AMP + Phosphatidylethanolamine (dioctadec-11-enoyl, n-C18:1) + Diphosphate  (cytosol)
   Genes: ECs3693
   MetaNetX MNXR94763

Subsystem: Glycerophospholipid Metabolism